glycosaminoglycan degradation locus of Bacteroides thetaiotaomicron (PUL0377)
============================================================

Experimentally studied polysaccharide utilization locus (dbCAN-PUL).
Substrate: glycosaminoglycan
Direction: degradation
Organism: Bacteroides thetaiotaomicron
Genome: AE015928.1, 4269304-4322090
Loci: BT_3324-BT_3350
Evidence: microarray, qPCR, enzyme activity assay
PMID: 18996345+30262663
CAZyme families: GH2,GH88,PL29,PL8_2
Paper: Mucosal glycan foraging enhances fitness and transmission of a saccharolytic human gut bacterial symbiont. 18996345, Cell Host Microbe. 2008 Nov 13;4(5):447-57. doi: 10.1016/j.chom.2008.09.007.

The distal human gut is a microbial bioreactor that digests complex carbohydrates. The strategies evolved by gut microbes to sense and process diverse glycans have important implications for the assembly and operation of this ecosystem. The human gut-derived bacterium Bacteroides thetaiotaomicron forages on both host and dietary glycans. Its ability to target these substrates resides in 88 polysaccharide utilization loci (PULs), encompassing 18% of its genome. Whole genome transcriptional profiling and genetic tests were used to define the mechanisms underlying host glycan foraging in vivo and in vitro. PULs that target all major classes of host glycans were identified. However, mucin O-glycans are the principal host substrate foraged in vivo. Simultaneous deletion of five genes encoding ECF-sigma transcription factors, which activate mucin O-glycan utilization, produces defects in bacterial persistence in the gut and in mother-to-offspring transmission. Thus, PUL-mediated glycan catabolism is an important component in gut colonization and may impact microbiota ecology.

Genes in order:

BT_3324, 1-3045 (+): CAZyme, PL8_2
BT_3325, 3840-5069 (-): conserved hypothetical protein
BT_3326, 5156-6100 (-): putative nifR3 family TIM-barrel enzyme with dihydrouridine synthase domain
BT_3327, 6128-7585 (-): transcription factor, DBD-SUPERFAMILY + 0043935
BT_3328, 7766-10372 (-): CAZyme, PL29
BT_3329, 10386-12323 (-): hypothetical protein
BT_3330, 12362-13405 (-): hypothetical protein
BT_3331, 13439-15157 (-): transporter, TC 8.A.46.1.3
BT_3332, 15198-18359 (-): transporter, TC 1.B.14.6.1
BT_3333, 18519-20054 (-): arylsulfatase A precursor (ASA)
BT_3334, 20354-24418 (-): transcription factor, HTH_AraC,DBD-SUPERFAMILY + 0037176,DBD-SUPERFAMILY + 0035607
BT_3335, 24530-25171 (+): conserved hypothetical protein
BT_3336, 25232-26002 (-): UDP-N-acetylglucosamine acetyltransferase
BT_3337, 26021-27406 (-): transporter, TC 2.A.6.2.25
BT_3338, 27418-30633 (-): transporter, TC 2.A.6.2.22
BT_3339, 30650-31825 (-): transporter, TC 8.A.1.6.3
BT_3340, 32005-35115 (-): CAZyme, GH2
BT_3341, 35266-37194 (+): conserved hypothetical protein
BT_3342, 37235-38014 (+): conserved hypothetical protein
BT_3343, 38020-38424 (-): putative phenylacetic acid degradation protein
BT_3344, 38730-39740 (-): hypothetical protein
BT_3345, 39769-41808 (-): SusD homolog
BT_3346, 41831-44914 (-): transporter, TC 1.B.14.6.1
BT_3347, 44938-46347 (-): Quinoprotein amine dehydrogenase
BT_3348, 46952-48154 (+): CAZyme, GH88
BT_3349, 48261-49787 (+): putative sulfatase yidJ
BT_3350, 49926-52787 (+): CAZyme, PL8_2